Carnitine shuttle in Homo sapiens
Subsystem of Bordbar2011_HumanErythrocyte_MetabolicNetwork (BioModels MODEL1106080000), a genome-scale metabolic model of Homo sapiens. It holds 5 reactions and 2 genes.

1. carnitine O-palmitoyltransferase, EC 2.3.1.21
   L-Carnitine + Palmitoyl-CoA (n-C16:0CoA) => Coenzyme A + L-Palmitoylcarnitine  (cytoplasm)
   Genes: Cpt1a.1

2. C160 reverse, EC 2.3.1.21
   Coenzyme A + L-Palmitoylcarnitine => L-Carnitine + Palmitoyl-CoA (n-C16:0CoA)  (cytoplasm)
   Genes: Cpt2.1

3. carnitine octadecenoyl transferase
   L-Carnitine + Octadecenoyl-CoA (n-C18:1CoA) => Coenzyme A + octadecenoyl carnitine  (cytoplasm)
   Genes: Cpt1a.1

4. carnitine octadecenoyl transferase
   Coenzyme A + octadecenoyl carnitine => L-Carnitine + Octadecenoyl-CoA (n-C18:1CoA)  (cytoplasm)
   Genes: Cpt2.1

5. carnitine O-palmitoyltransferase
   L-Carnitine + linoleic coenzyme A => Coenzyme A + Linoleyl carnitine  (cytoplasm)
   Genes: Cpt1a.1